Compound: Sesamolinol
KEGG compound C10883

Properties
* Formula: C20H20O7
* Exact mass: 372.1209
* Mol weight: 372.37

Classification
* Phytochemical compounds > Phenylpropanoids > Lignans > Lignans

Cross-references
* CAS: 100016-94-2
* PubChem: 13066
* KNApSAcK: C00002626
* NIKKAJI: J230.917C
